protoporphyrin IX
Mus musculus, Comparative Toxicogenomics Database, MeSH C028025

Interactions in context:
- FECH protein affects the abundance of protoporphyrin IX (PMID 29906468)
- protoporphyrin IX inhibits the reaction [Plant Extracts inhibits the reaction [Lipopolysaccharides results in increased expression of NOS2 protein]] (PMID 21827494)
- NR1I3 protein affects the reaction [oxadiazon results in increased abundance of protoporphyrin IX] (PMID 26710982)
- protoporphyrin IX inhibits the reaction [Plant Extracts inhibits the reaction [Lipopolysaccharides results in increased expression of PTGS2 protein]] (PMID 21827494)

Effects on cell and tissue processes:
- [Isoniazid affects protoporphyrinogen IX metabolic process] which results in increased abundance of protoporphyrin IX, in Liver (PMID 27438535)
